Relations of Homo sapiens PHKA1 in HumanCyc, through Pathway Commons
The pairs below are inferred automatically from reactions and complexes. Any citations are for those, not for the pair itself.

PHKA1 catalyses a step that follows the step catalysed by DNM1; DNM1L; DNM2; DNM3; LHPP; LSG1; MTG1; NAXD [PMID 21994945]; NOCT [PMID 31147539]; NTPCR [PMID 17291528]; PPA1; PPA2; PRUNE1.
PHKA1 catalyses a step that precedes the step catalysed by GDPGP1 [PMID 21507950]; PGM1 [PMID 2533352]; PGM2 [PMID 2533352]; PGM2L1; UGP2 [PMID 8631325].
PHKA1 controls consumption of hydrogenphosphate.
PHKA1 controls production of alpha-D-glucose 1-phosphate(2-).